Type: metabolite, approved drug

Targets:
Farnesoid X receptor (agonist; pEC50 4.0; PMID 7898771, 10334993, 10360171)
FPR1 [FPR1] (antagonist; pKi 4.0; human; PMID 11853704)
GPBA receptor [GPBAR1] (agonist, full agonist; pEC50 6.2; human; PMID 12419312)

Ligand: deoxycholic acid